RHEA:60056: a 3beta-hydroxy-4beta-hydroxymethyl-4alpha-methylsteroid + NADH + O2 + H(+) = a 3beta-hydroxy-4beta-formyl-4alpha-methylsteroid + NAD(+) + 2 H2O

Left side:
- a 3beta-hydroxy-4beta-hydroxymethyl-4alpha-methylsteroid [3β-hydroxy-4β-hydroxymethyl-4α-methylsteroid]: CHEBI:143566; formula C21H35O2R, charge 0; SMILES *C1CCC2C3CCC4C(C)(CC[C@H](O)[C@]4(C)CO)C3CCC12C
- NADH [NADH(2−)]: CHEBI:57945; formula C21H27N7O14P2, charge -2; SMILES NC(=O)C1=CN([C@@H]2O[C@H](COP(=O)([O-])OP(=O)([O-])OC[C@H]3O[C@@H](n4cnc5c(N)ncnc54)[C@H](O)[C@@H]3O)[C@@H](O)[C@H]2O)C=CC1
- O2 [dioxygen]: CHEBI:15379; formula O2, charge 0; SMILES O=O
- H(+) [hydron]: CHEBI:15378; formula H, charge 1; SMILES [H+]
Right side:
- a 3beta-hydroxy-4beta-formyl-4alpha-methylsteroid [3β-hydroxy-4β-formyl-4α-methylsteroid]: CHEBI:143568; formula C21H33O2R, charge 0; SMILES *C1CCC2C3CCC4C(C)(CC[C@H](O)[C@]4(C)C=O)C3CCC12C
- NAD(+) [NAD(1−)]: CHEBI:57540; formula C21H26N7O14P2, charge -1; SMILES NC(=O)c1ccc[n+]([C@@H]2O[C@H](COP(=O)([O-])OP(=O)([O-])OC[C@H]3O[C@@H](n4cnc5c(N)ncnc54)[C@H](O)[C@@H]3O)[C@@H](O)[C@H]2O)c1
- 2 x H2O [water]: CHEBI:15377; formula H2O, charge 0; SMILES O
Reaction SMILES (left to right): *C1CCC2C3CCC4C(C)(CC[C@H](O)[C@]4(C)CO)C3CCC12C.NC(=O)C1=CN([C@@H]2O[C@H](COP(=O)([O-])OP(=O)([O-])OC[C@H]3O[C@@H](N4C=NC5=C4N=CN=C5N)[C@H](O)[C@@H]3O)[C@@H](O)[C@H]2O)C=CC1.O=O.[H+]>>*C1CCC2C3CCC4C(C)(CC[C@H](O)[C@]4(C)C=O)C3CCC12C.NC(=O)C1=CC=C[N+]([C@@H]2O[C@H](COP(=O)([O-])OP(=O)([O-])OC[C@H]3O[C@@H](N4C=NC5=C4N=CN=C5N)[C@H](O)[C@@H]3O)[C@@H](O)[C@H]2O)=C1.[H]O[H].[H]O[H]
Status: approved, chemically balanced.
Cross-references: MetaCyc RXN-20107; KEGG R12358
Comment: RHEA:60056 part of RHEA:60048.
General form of 1 reaction(s):
- 4beta-hydroxymethyl-4alpha-methylzymosterol + NADH + O2 + H(+) = 4beta-formylmethyl-4alpha-methyl-5alpha-cholesta-8,24-dien-3beta-ol + NAD(+) + 2 H2O (RHEA:60076)

Enzymes curated in Swiss-Prot (1 proteins, 1 organisms):
- Methylococcus capsulatus (strain ATCC 33009 / NCIMB 11132 / Bath): sdmA, 4beta-methylsterol monooxygenase (Q60A55; experimental; PMID:29784781)

Literature: PMID:29784781
